MNXR97130: DAGK hs 20 4 20 4

Reaction: Dag hs 20 4 20 4 (MNXM146141) + ATP (MNXM3) = Pa hs 20 4 20 4 (MNXM147258) + ADP (MNXM40333)
Not balanced or not checked.
Compounds:
- Dag hs 20 4 20 4 (MNXM146141; biggM:dag_hs_20_4_20_4)
- ATP (MNXM3; chebi:30616), C10H12N5O13P3, charge -4, SMILES NC1=NC=NC2=C1N=CN2[C@@H]1O[C@H](COP(=O)([O-])OP(=O)([O-])OP(=O)([O-])[O-])[C@@H](O)[C@H]1O
- Pa hs 20 4 20 4 (MNXM147258; biggM:pa_hs_20_4_20_4)
- ADP (MNXM40333; chebi:456216), C10H12N5O10P2, charge -3, SMILES NC1=NC=NC2=C1N=CN2[C@@H]1O[C@H](COP(=O)([O-])OP(=O)([O-])[O-])[C@@H](O)[C@H]1O

The same reaction in each source database:
- BiGG DAGK_hs_20_4_20_4 (DAGK hs 20 4 20 4): ATP C10H12N5O13P3 + Dag hs 20 4 20 4[c] = ADP C10H12N5O10P2 + H+ + Pa hs 20 4 20 4[c]
